Reaction: alpha-D-glucose (MNXM1105027) + O2 (MNXM735438) = alpha-2-Dehydro-D-glucose (MNXM166935) + H2O2 (MNXM732620)
Not balanced or not checked.

The same reaction in each source database:
- SABIO-RK: O2 + alpha-D-Glucose = H2O2 + alpha-2-Dehydro-D-glucose

Names: pyranose oxidase
EC numbers: 1.1.3.10 (pyranose oxidase)
Source identifiers: SABIO-RK 7927
MetaNetX MNXR133553
